Pathway figure: LncRNA-mRNA-pathway network analysis of the most enriched (blue) module
Paper: Identification of susceptibility modules and genes through WGCNA and ceRNA network analysis in neuropathic pain-induced anxiodepression. Yongtao He, et al. Transl Psychiatry. 2026;16(NA). PMC13237158, F6
Possible Homo sapiens genes, matched automatically to the figure's text: EMB, SPATA4, ENSA, CDH13, F8, PRKCE, RHO, TH
Possible Mus musculus genes, matched automatically to the figure's text: Ng, Emb, Spata4, Ensa, Cdh13, F8, da, sar, Prkce, Rho, ras, Th

Caption: A LncRNA-mRNA network analysis of the blue module. B LncRNA-mRNA-pathway network analysis of the blue module. C The red color represents upregulated genes, while the green color represents downregulated genes. The triangles indicate lncRNAs, while the circles indicate mRNAs
